A human gene variant entry

## Variations
mutations; OmimVar: 607287

## Networks
Spliceosome (nt06547)

## Diseases
Leukodystrophy and cerebellar atrophy (H02983)

Name of this variant: LSM7 mutation
KEGG variant 51690v1, Homo sapiens
Type: Loss of function
Gene: LSM7  U6 snRNA-associated Sm-like protein LSm7

## References
Derksen A et al. Variants in LSM7 impair LSM complexes assembly, neurodevelopment in zebrafish and may be associated with an ultra-rare neurological disease. HGG Adv 2:100034 (2021) PMID:35047835
